Stk38l (MGI:MGI:1922250)
GO-CAM causal activity model. Organism: Mus musculus.

Annotated activities:
- Stk38l acts causally upstream of or within protein phosphorylation [sequence orthology: PMID 15037617]
- Stk38l has protein serine/threonine kinase activity [sequence orthology: PMID 15037617]